The CRL5(ASB11) complex mediates ubiquitination and degradation of BIK in response to endoplasmic reticulum stress (Human).
GO-CAM causal activity model. Organism: Homo sapiens.
Gene products: ASB11, BIK, CUL5, RNF7, VCP, XBP1

Activities in causal order:
1. DNA-binding transcription factor activity, enabled by XBP1 [PMID 1903538]
   input: ASB11 [PMID 31387940]
   occurs in: nucleus [PMID 16461360]
   part of: endoplasmic reticulum unfolded protein response [PMID 31387940]
   indirectly positively regulates (+) step 3 (ASB11 ubiquitin-like ligase-substrate adaptor activity) [PMID 1903538]
2. ubiquitin ligase complex scaffold activity, enabled by CUL5 [PMID 31387940]
   part of: proteasome-mediated ubiquitin-dependent protein catabolic process [PMID 31387940]
   directly positively regulates (+) step 3 (ASB11 ubiquitin-like ligase-substrate adaptor activity) [PMID 31387940]
3. ubiquitin-like ligase-substrate adaptor activity, enabled by ASB11 [PMID 31387940]
   input: BIK [PMID 31387940]
   occurs in: endoplasmic reticulum [PMID 24337577]
   part of: proteasome-mediated ubiquitin-dependent protein catabolic process (part of endoplasmic reticulum unfolded protein response) [PMID 31387940]
   provides input for step 4 (RNF7 ubiquitin protein ligase activity)
4. ubiquitin protein ligase activity, enabled by RNF7 [PMID 31387940]
   input: BIK [PMID 31387940]
   part of: proteasome-mediated ubiquitin-dependent protein catabolic process (part of endoplasmic reticulum unfolded protein response) [PMID 31387940]
   provides input for step 5 (VCP ubiquitin-modified protein reader activity) [PMID 31387940]
5. ubiquitin-modified protein reader activity, enabled by VCP [PMID 31387940]
   input: BIK [PMID 31387940]
   part of: proteasome-mediated ubiquitin-dependent protein catabolic process [PMID 31387940]
   provides input for step 6 (proteasome core complex endopeptidase activity) [PMID 31387940]
6. endopeptidase activity, enabled by proteasome core complex [PMID 29033132]
   input: BIK [PMID 31387940]
   occurs in: cytoplasm [PMID 29033132]
   part of: proteasomal protein catabolic process [PMID 29033132]